Pathway figure: Insulin signaling pathway; Insulin stimulates the insulin receptor (IR), leading to phosphorylation of insulin receptor substrate (IRS)
Paper: The Influence of Physical Activity on the Bioactive Lipids Metabolism in Obesity-Induced Muscle Insulin Resistance. Monika Imierska, et al. Biomolecules. 2020 Dec;10(12):1665. PMC7764345, F1
Candidate Homo sapiens genes, from OCR of the figure and alias matching: PDK1, IRS1, IRS2

Caption: Insulin signaling pathway; Insulin stimulates the insulin receptor (IR), leading to phosphorylation of insulin receptor substrate (IRS). Recruitment of phosphatidylinositol 3-kinase (PI3K), generated of the second messenger PIP3, leading to the recruitment of Akt and subsequent phosphorylation by the upstream mediators PDK1 and mTORC2. PDK1 phosphorylates and activates PKC-ζ and α isoforms. Activated Akt phosphorylates Akt substrate 160 (AS160), thereby inactivating its Rab-GAP domain and preventing the hydrolysis of GTP to GDP by Rab proteins. This results in processes promoting the translocation of GLUT4 to the cell surface.
